Organism: Homo sapiens

Receptors in cell-cell communication lists:
ITGAV (Integrin alpha-V): listed by CellTalkDB, ConnectomeDB2025, EMBRACE (via LIANA), LRdb, NicheNet v1, NicheNet v2, OmniPath ligrecextra, Ramilowski 2015, iTALK; putative; stimulation; PMID 32196115, 9699501
ITGB3 (Integrin beta-3): listed by CellTalkDB, ConnectomeDB2025, LRdb, NicheNet v1, NicheNet v2, OmniPath ligrecextra; stimulation; PMID 32196115, 9699501, 10785511
ITGAV+ITGB3: listed by Baccin 2019 (via LIANA), CellChatDB (via LIANA), CellChatDB v2, LIANA consensus, OmniPath ligrecextra; BSP signalling; ecm-receptor; KEGG: hsa04512; PMID 16988024
ITGAV+ITGB5: listed by Baccin 2019 (via LIANA), CellChatDB (via LIANA), CellChatDB v2, LIANA consensus, OmniPath ligrecextra; BSP signalling; ecm-receptor; KEGG: hsa04512
ITGB5 (Integrin beta-5): listed by ConnectomeDB2025, NicheNet v1, NicheNet v2; PMID 9699501

Ligand: IBSP
Protein name: Integrin-binding sialoprotein